Text mining of the figure suggests these Homo sapiens genes: HOGA1, GRHPR, AGT
Text mining of the figure suggests these Mus musculus genes: Hoga1, Grhpr, Agt

Caption: In mitochondria, 4-hydroxy-2-oxoglutarate (HOG) is converted into glyoxylate and pyruvate by 4-hydroxy-2-oxoglutarate aldolase (HOGA1). Glyoxylate reductase/hydroxypyruvate reductase (GRHPR) converts glyoxylate into glycolate. In peroxisomes, glycolate from mitochondrial catabolism and vegetable and fruit is oxidized into glyoxylate by glycolate oxidase (GO), whereas glyoxylate and l-alanine are transaminated by alanine:glyoxylate aminotransferase (AGT), a pyridoxal 5′-phosphate (PLP)-dependent enzyme, to form pyruvate and glycine, respectively. In the cytosol, glyoxylate can be converted into oxalate by lactate dehydrogenase (LDH). Deficiency in AGT or GRHPR leads to the accumulation of glyoxylate in the cytosol and its increased conversion into oxalate by LDH. Different components of the oxalate pathway are mutated in primary hyperoxaluria (text highlighted in red). PH1, primary hyperoxaluria type 1; PH2, primary hyperoxaluria type 2; PH3, primary hyperoxaluria type 3.
Paper: Perspectives in primary hyperoxaluria — historical, current and future clinical interventions. Kevin Shee, et al. Nat Rev Urol. 2022;19(3):137-146. PMC8652378, F1
Pathway figure: Oxalate synthesis pathway and molecular mechanisms leading to primary hyperoxaluria
